Phosphonate and phosphinate metabolism - Homo sapiens (human)
KEGG pathway hsa00440
Organism: Homo sapiens (human) (Eukaryotes > Animals > Mammals > Primates)
Class: Metabolism > Metabolism of other amino acids

Natural products containing carbon-phosphorous bonds, so-called C-P compounds, are derivatives of phosphonate and phosphinate with substitution of alkyl group for hydrogen of phosphorus-hydrogen bonds. C-P compounds have been found in many organisms, but only protists and bacteria, mostly Actinobacteria, have biosynthetic capacity. A common reaction in the biosynthetic pathway is C-P bond forming reaction from phosphoenolpyruvate (PEP) to phosphonopyruvate (PnPy) catalyzed by PEP phosphomutase. 2-Aminoethylphosphonate (AEP) is the most abundant C-P compound in the natural world. AEP derivatives include phosphonoprotein, phosphonoglycan, and phosphonolipid. Other known C-P compounds are bioactive substances used in medicine (antibiotics) and agriculture (herbicide) such as fosfomycin, FR-33289, rhizocticin, and bialaphos.

Reactions:
- 2-Aminoethylphosphonate => CMP-2-aminoethylphosphonate. CTP + 2-Aminoethylphosphonate <=> Diphosphate + CMP-2-aminoethylphosphonate (R04247, EC 2.7.7.14). Catalysed by ethanolamine-phosphate cytidylyltransferase: PCYT2 (5833).
- CMP-2-aminoethylphosphonate => Diacylglyceryl-2-aminoethylphosphonate. CMP-2-aminoethylphosphonate + 1,2-Diacyl-sn-glycerol <=> CMP + Diacylglyceryl-2-aminoethylphosphonate (R04920, EC 2.7.8.1). Catalysed by ethanolaminephosphotransferase: SELENOI (85465); choline/ethanolamine phosphotransferase: CEPT1 (10390).
- N-Trimethyl-2-aminoethylphosphonate => CMP-N-trimethyl-2-aminoethylphosphonate. CTP + N-Trimethyl-2-aminoethylphosphonate <=> Diphosphate + CMP-N-trimethyl-2-aminoethylphosphonate (R02590, EC 2.7.7.15). Catalysed by choline-phosphate cytidylyltransferase: PCYT1A (5130), PCYT1B (9468).
- CMP-N-trimethyl-2-aminoethylphosphonate => Diacylglyceryl-N-trimethyl-2-aminoethylphosphonate. CMP-N-trimethyl-2-aminoethylphosphonate + 1,2-Diacyl-sn-glycerol <=> CMP + Diacylglyceryl-N-trimethyl-2-aminoethylphosphonate (R04922, EC 2.7.8.2). Catalysed by diacylglycerol cholinephosphotransferase: CHPT1 (56994); choline/ethanolamine phosphotransferase: CEPT1.

Compounds on the reference map, across all species:
Pyruvate; Acetate; Glycine; Formate; Phosphoenolpyruvate; Acetaldehyde; D-Ribose 5-phosphate; D-Ribose 1,5-bisphosphate; Methane; 3-Phosphonopyruvate; Phosphonoacetaldehyde; 2-Aminoethylphosphonate; L-Phosphinothricin; 2-Amino-3-phosphonopropanoate; CMP-2-aminoethylphosphonate; CMP-N-trimethyl-2-aminoethylphosphonate; Diacylglyceryl-2-aminoethylphosphonate; Diacylglyceryl-N-trimethyl-2-aminoethylphosphonate; Lipophosphonoglycan; (2-Amino-1-hydroxyethyl)phosphonate; N-Monomethyl-2-aminoethylphosphonate; N-Dimethyl-2-aminoethylphosphonate; Ceramide 2-aminoethylphosphonate; Phosphonoacetate; Ciliatocholate; 1-Carboxyvinyl carboxyphosphonate; 3-(Hydrohydroxyphosphoryl)pyruvate; 2-Hydroxyethylphosphonate; Hydroxymethylphosphonate; Phosphonoformate; Bialaphos; N-Trimethyl-2-aminoethylphosphonate; Rhizocticin B; 2-Oxo-4-phosphonobutanoate; FR 900098; Formylphosphonate; Rhizocticin A; Phosphonoformyl-CMP; 2-Phosphinomethylmalate; Deamino-alpha-keto-demethylphosphinothricin; N-Acetyldemethylphosphinothricin; N-Acetyldemethylphosphinothricin tripeptide; N-Acetylbialaphos; N-Acetylphosphinothricin; Rhizocticin C; Rhizocticin D; Demethylphosphinothricin; Methylphosphonate; alpha-D-Ribose 1-methylphosphonate 5-triphosphate; alpha-D-Ribose 1-methylphosphonate 5-phosphate; alpha-D-Ribose 1,2-cyclic phosphate 5-phosphate; D-Ribose 2,5-bisphosphate; 3-Phosphinomethylmalate; 2-Acetamidoethylphosphonate; N-Ethylacetamide; (R)-2-(Phosphonomethyl)malate

Related pathways:
- Glycolysis / Gluconeogenesis; Pentose phosphate pathway; Glycine, serine and threonine metabolism

References:
- Metcalf WW and van der Donk WA. Biosynthesis of phosphonic and phosphinic acid natural products. Annu Rev Biochem 78:65-94 (2009) doi:10.1146/annurev.biochem.78.091707.100215
- Xiao Y et al. Syntheses of the P-methylase substrates of the bialaphos biosynthetic pathway. Org Lett 10:5521-4 (2008) doi:10.1021/ol802269x
- van der Donk WA. Rings, radicals, and regeneration: the early years of a bioorganic laboratory. J Org Chem 71:9561-71 (2006) doi:10.1021/jo0614240
- Blodgett JA et al. Molecular cloning, sequence analysis, and heterologous expression of the phosphinothricin tripeptide biosynthetic gene cluster from Streptomyces viridochromogenes DSM 40736. Antimicrob Agents Chemother 49:230-40 (2005) doi:10.1128/AAC.49.1.230-240.2005
- Schwartz D et al. Biosynthetic gene cluster of the herbicide phosphinothricin tripeptide from Streptomyces viridochromogenes Tu494. Appl Environ Microbiol 70:7093-102 (2004) doi:10.1128/AEM.70.12.7093-7102.2004
